Flavonols
Mus musculus, Comparative Toxicogenomics Database, MeSH D044948

Interactions in context:
- Flavonols inhibits the reaction [Tetrachlorodibenzodioxin results in increased activity of AHR protein] (PMID 17090139)
- Flavonols inhibits the reaction [Lipopolysaccharides results in increased expression of TNF] (PMID 18720166)
